Caption: A proposed model showing tetrapyrrole biosynthesis in mitochondria of gametophyte cells and the effect of AtHEMN1 disruption on male and female gametophyte development in Arabidopsis. LIN2 (hemF) and AtHEMN1 (hemN) convert coproporphyrinogen to protoporphyrinogen in plastids and in mitochondria, respectively. The source of uroporphyrinogen in mitochondria is currently unknown (locally synthesized or acquired from plastids) and is denoted with the dotted red arrow. We propose that the AtHEMN1 (hemN)-mediated conversion of coproporphyrinogen to protoporphyrinogen is affected in mitochondria by the Athemn1 mutation without disturbing the same in plastids. This leads to the accumulation of coproporphyrinogen and a drop in the levels of protoporphyrinogen and subsequent downstream pathway intermediates in the mitochondria in the Athemn1 mutant. Black arrows indicate normal tetrapyrrole biosynthesis in plastids and mitochondria. In mitochondria, the red solid line indicates inhibition of the conversion of coproporphyrinogen to protoporphyrinogen. Red dotted lines between protoporphyrinogen and heme indicate reduced accumulation of these products in the Athemn1 mutant. Accumulated coproporphyrinogen leads to an increased generation of partly attributed to its photooxidation. The inadequate supply of heme in the mitochondria affects the synthesis of cytochrome c, affects the electron transport chain, and contributes to the generation of . The -mediated oxidative damage of mitochondria impairs microspore development, leading to pollen abortion. Increased production in the mitochondria around the central cell of the female gametophyte prevents the fusion of polar nuclei and thereby affects ovule and seed development in Arabidopsis. UPN, Unfused polar nuclei.
Paper: Gametophyte Development Needs Mitochondrial Coproporphyrinogen III Oxidase Function. Pritu Pratibha, et al. Plant Physiol. 2017 May;174(1):258-275. PMC5411134, F11
Pathway figure: A proposed model showing tetrapyrrole biosynthesis in mitochondria of gametophyte cells and the effect of AtHEMN1 disruption on male and female gametophyte development in Arabidopsis
